Reaction catalysed:
- Endohydrolysis of (1->4)-alpha-D-galactosaminidic linkages in poly(D-galactosamine)

This is EC 3.2.1.109, endogalactosaminidase.
Class: Hydrolases (EC 3.-.-.-) > Glycosylases (EC 3.2.-.-) > Glycosidases, i.e. enzymes hydrolyzing O- and S-glycosyl compounds (EC 3.2.1.-)
